Oxidative Phosphorylation in Escherichia coli APEC O1
Subsystem of iAPECO1_1312, a genome-scale metabolic model of Escherichia coli APEC O1. It holds 50 reactions and 93 genes.

1. ATP synthase (four protons for one ATP) (periplasm), EC 3.6.3.14
   ADP [cytosol] + 4 H+ [periplasm] + Phosphate [cytosol] <=> ATP [cytosol] + H2O [cytosol] + 3 H+ [cytosol]
   Genes: ((atpF and atpE and APECO1_RS21330) and (atpC [APECO1_RS21295] and APECO1_RS21300 and APECO1_RS21305 and atpA and atpH) and APECO1_RS21335) or ((atpF and atpE and APECO1_RS21330) and (atpC [APECO1_RS21295] and APECO1_RS21300 and APECO1_RS21305 and atpA and atpH))
   MetaNetX MNXR96136

2. Cytochrome oxidase bo3 (ubiquinol-8: 4 protons) (periplasm)
   4 H+ [cytosol] + 0.5 O2 [cytosol] + Ubiquinol-8 [cytosol] => H2O [cytosol] + 4 H+ [periplasm] + Ubiquinone-8 [cytosol]
   Genes: APECO1_1582 and APECO1_RS02185 and APECO1_RS02190 and APECO1_RS02195
   MetaNetX MNXR97036

3. Cytochrome oxidase bd (ubiquinol-8: 2 protons) (periplasm)
   2 H+ [cytosol] + 0.5 O2 [cytosol] + Ubiquinol-8 [cytosol] => H2O [cytosol] + 2 H+ [periplasm] + Ubiquinone-8 [cytosol]
   Genes: (APECO1_RS04980 and APECO1_RS04985) or (APECO1_RS03525 and cydB)
   MetaNetX MNXR97031

4. Formate dehydrogenase (quinone-8) (periplasm)
   Formate [periplasm] + 2 H+ [cytosol] + Ubiquinone-8 [cytosol] => CO2 [periplasm] + H+ [periplasm] + Ubiquinol-8 [cytosol]
   Genes: (APECO1_RS22220 and APECO1_RS22225 and APECO1_RS08160) or (APECO1_RS08160 and fdnH and APECO1_RS08170)
   Rhea 29077, 29075; MetaNetX MNXR99478

5. Gamma-butyrobetainyl-CoA: carnitine CoA transferase, EC 2.8.3.21
   Gamma-butyrobetainyl-CoA + L-Carnitine <=> L-Carnitinyl-CoA + Gamma-butyrobetaine  (cytosol)
   Genes: APECO1_RS00220
   Rhea 28420, 28418; KEGG R10644; MetaNetX MNXR96894

6. Crotonobetainyl-CoA: carnitine CoA transferase, EC 2.8.3.21
   L-Carnitine + Crotonobetainyl-CoA <=> L-Carnitinyl-CoA + Crotonobetaine  (cytosol)
   Genes: APECO1_RS00220
   Rhea 28527, 28529; KEGG R10643; MetaNetX MNXR96899

7. Carnitine-CoA racemase, EC 5.1.1
   L-Carnitinyl-CoA <=> D-carnitinyl-CoA  (cytosol)
   Genes: APECO1_RS00210
   Rhea 30541, 30542; MetaNetX MNXR96896

8. Carnityl-CoA dehydratse, EC 4.2.1.149
   L-Carnitinyl-CoA <=> Crotonobetainyl-CoA + H2O  (cytosol)
   Genes: APECO1_RS00210
   Rhea 28339, 28341; KEGG R10675; MetaNetX MNXR96900

9. Crotonobetaine-CoA Ligase
   ATP + CoA + Crotonobetaine => ADP + Crotonobetainyl-CoA + Phosphate  (cytosol)
   Genes: APECO1_RS00215
   Rhea 30081, 30079; MetaNetX MNXR96937

10. Carnitine-CoA Ligase
   ATP + CoA + L-Carnitine => ADP + L-Carnitinyl-CoA + Phosphate  (cytosol)
   Genes: APECO1_RS00215
   MetaNetX MNXR96895

11. D-Carnitine-CoA Ligase
   ATP + CoA + D-Carnitine => ADP + D-carnitinyl-CoA + Phosphate  (cytosol)
   Genes: APECO1_RS00215
   Rhea 30544, 30543; MetaNetX MNXR96901

12. Glycerol-3-phosphate dehydrogenase (ubiquinone-8)
   Glycerol 3-phosphate + Ubiquinone-8 => Dihydroxyacetone phosphate + Ubiquinol-8  (cytosol)
   Genes: (APECO1_RS12495 and APECO1_RS12500 and APECO1_RS12505) or APECO1_RS19585
   Rhea 28753, 28752; MetaNetX MNXR99880

13. Glucose dehydrogenase (ubiquinone-8 as acceptor) (periplasm)
   D-Glucose [periplasm] + H2O [periplasm] + Ubiquinone-8 [cytosol] => D-Gluconate [periplasm] + H+ [periplasm] + Ubiquinol-8 [cytosol]
   Genes: APECO1_RS00680 or APECO1_RS04065
   MetaNetX MNXR100177

14. Hydrogenase (ubiquinone-8: 2 protons) (periplasm)
   Hydrogen [cytosol] + 2 H+ [cytosol] + Ubiquinone-8 [cytosol] => 2 H+ [periplasm] + Ubiquinol-8 [cytosol]
   Genes: (APECO1_RS04950 and APECO1_RS04955 and APECO1_RS04960) or (APECO1_RS17400 and APECO1_RS17405 and APECO1_RS17410 and APECO1_RS17415) or (APECO1_RS15475 and APECO1_RS15480 and hycE [APECO1_RS15485] and hycD [APECO1_RS15490] and APECO1_RS15495 and APECO1_RS15500)
   Rhea 29062, 29061; MetaNetX MNXR100753

15. D-lactate dehydrogenase
   D-Lactate + Ubiquinone-8 => Pyruvate + Ubiquinol-8  (cytosol)
   Genes: APECO1_RS11935
   Rhea 29081, 29080; MetaNetX MNXR101039

16. Pyruvate oxidase
   H2O + Pyruvate + Ubiquinone-8 => Acetate + CO2 + Ubiquinol-8  (cytosol)
   Genes: APECO1_RS04240
   Rhea 29168, 29170; MetaNetX MNXR103067

17. L-Lactate dehydrogenase (ubiquinone), EC 1.1.2.3
   L-Lactate + Ubiquinone-8 => Pyruvate + Ubiquinol-8  (cytosol)
   Genes: lldD [APECO1_RS20635] or (APECO1_RS01615 and ykgF and APECO1_RS01625)
   MetaNetX MNXR101273

18. NADH dehydrogenase (ubiquinone-8 )
   H+ + NADH + Ubiquinone-8 => NAD+ + Ubiquinol-8  (cytosol)
   Genes: APECO1_RS05595
   Rhea 29109, 29107; MetaNetX MNXR101872

19. NADH dehydrogenase (ubiquinone-8 & 3 protons) (periplasm), EC 1.6.5.3
   4 H+ [cytosol] + NADH [cytosol] + Ubiquinone-8 [cytosol] => 3 H+ [periplasm] + NAD+ [cytosol] + Ubiquinol-8 [cytosol]
   Genes: APECO1_RS12660 and APECO1_RS12665 and APECO1_RS12670 and APECO1_RS12675 and APECO1_RS12680 and APECO1_RS12685 and APECO1_RS12690 and APECO1_RS12695 and APECO1_RS12700 and APECO1_RS12705 and APECO1_RS12710 and APECO1_RS12715 and APECO1_RS12720
   MetaNetX MNXR101864

20. NADPH Quinone Reductase (Ubiquinone-8)
   H+ + NADPH + Ubiquinone-8 => NADP+ + Ubiquinol-8  (cytosol)
   Genes: APECO1_RS17600
   Rhea 29114, 29112; MetaNetX MNXR101891

21. NAD transhydrogenase, EC 1.6.1.3, 1.6.1.2, 1.6.1.1
   NAD+ + NADPH => NADH + NADP+  (cytosol)
   Genes: APECO1_RS22610 or (APECO1_RS08605 and APECO1_RS08610)
   Rhea 11692, 11695; KEGG R00112; MetaNetX MNXR101898

22. Nitrate reductase (Ubiquinol-8) (periplasm)
   2 H+ [cytosol] + Nitrate [cytosol] + Ubiquinol-8 [cytosol] => H2O [cytosol] + 2 H+ [periplasm] + Nitrite [cytosol] + Ubiquinone-8 [cytosol]
   Genes: (APECO1_RS08125 and APECO1_RS08130 and APECO1_RS06495 and APECO1_RS06490) or (APECO1_RS06490 and APECO1_RS06495 and APECO1_RS06500 and APECO1_RS06505)
   Rhea 29149, 29148; MetaNetX MNXR101986

23. Nitrite Reductase (NADH), EC 1.7.1.4, 1.7.1.15
   5 H+ + 3 NADH + Nitrite => 2 H2O + 3 NAD+ + Ammonium  (cytosol)
   Genes: APECO1_RS19310 and nirD [APECO1_RS19315]
   Rhea 24629, 24628; KEGG R00787; MetaNetX MNXR102062

24. Quinol monooxygenase (Ubiquinol-8)
   2 O2 + Ubiquinol-8 => 2 H+ + 2 Superoxide anion + Ubiquinone-8  (cytosol)
   Genes: ygiN
   Rhea 29176, 29178; MetaNetX MNXR103392

25. Succinate dehydrogenase (irreversible)
   Ubiquinone-8 + Succinate => Fumarate + Ubiquinol-8  (cytosol)
   Genes: APECO1_RS03470 and APECO1_RS03475 and APECO1_RS03480 and APECO1_RS03485
   Rhea 29190, 29189; MetaNetX MNXR99641

26. NAD(P) transhydrogenase (periplasm), EC 1.6.1.1
   2 H+ [periplasm] + NADH [cytosol] + NADP+ [cytosol] => 2 H+ [cytosol] + NAD+ [cytosol] + NADPH [cytosol]
   Genes: APECO1_RS08605 and APECO1_RS08610
   MetaNetX MNXR104805

27. Thioredoxin reductase (NADPH), EC 1.8.1.9, 1.6.4.5
   H+ + NADPH + Oxidized thioredoxin => NADP+ + Reduced thioredoxin  (cytosol)
   Genes: (trxA and APECO1_RS04360) or (APECO1_RS04360 and APECO1_RS14600)
   KEGG R02016; MetaNetX MNXR104766

28. Polyphosphate kinase
   ATP + Diphosphate <=> ADP + Inorganic triphosphate  (cytosol)
   Genes: APECO1_RS13925

29. Polyphosphate kinase
   ATP + Phosphate <=> ADP + Diphosphate  (cytosol)
   Genes: APECO1_RS13925

30. Cytochrome oxidase bd (menaquinol-8: 2 protons) (periplasm)
   2 H+ [cytosol] + Menaquinol 8 [cytosol] + 0.5 O2 [cytosol] => H2O [cytosol] + 2 H+ [periplasm] + Menaquinone 8 [cytosol]
   Genes: APECO1_RS04980 and APECO1_RS04985
   MetaNetX MNXR97032

31. Formate Dehydrogenase (menaquinone-8) (periplasm)
   Formate [periplasm] + 2 H+ [cytosol] + Menaquinone 8 [cytosol] => CO2 [periplasm] + H+ [periplasm] + Menaquinol 8 [cytosol]
   Genes: (APECO1_RS08160 and fdnH and APECO1_RS08170) or (APECO1_RS22220 and APECO1_RS22225 and APECO1_RS08160)
   MetaNetX MNXR99480

32. Dimethyl sulfoxide reductase (Menaquinol 8)
   Dimethyl sulfoxide + Menaquinol 8 => Dimethyl sulfide + H2O + Menaquinone 8  (cytosol)
   Genes: APECO1_RS08525 and APECO1_RS08530 and APECO1_RS08535 and APECO1_673
   Rhea 29206, 29203; MetaNetX MNXR97529

33. Glycerol-3-phosphate dehydrogenase (menaquinone-8)
   Glycerol 3-phosphate + Menaquinone 8 => Dihydroxyacetone phosphate + Menaquinol 8  (cytosol)
   Genes: APECO1_RS12495 and APECO1_RS12500 and APECO1_RS12505
   Rhea 29223, 29226; MetaNetX MNXR99881

34. Dimethyl sulfoxide reductase (Menaquinol 8) (periplasm)
   Dimethyl sulfoxide [periplasm] + Menaquinol 8 [cytosol] => Dimethyl sulfide [periplasm] + H2O [periplasm] + Menaquinone 8 [cytosol]
   Genes: APECO1_RS10025 and APECO1_RS10030
   MetaNetX MNXR97530

35. Hydrogenase (menaquinone8: 2 protons) (periplasm)
   Hydrogen [cytosol] + 2 H+ [cytosol] + Menaquinone 8 [cytosol] => 2 H+ [periplasm] + Menaquinol 8 [cytosol]
   Genes: (APECO1_RS04950 and APECO1_RS04955 and APECO1_RS04960) or (APECO1_RS17400 and APECO1_RS17405 and APECO1_RS17410 and APECO1_RS17415)
   Rhea 29052, 29051; MetaNetX MNXR100754

36. Nitrate reductase (Menaquinol-8) (periplasm)
   2 H+ [cytosol] + Menaquinol 8 [cytosol] + Nitrate [cytosol] => H2O [cytosol] + 2 H+ [periplasm] + Menaquinone 8 [cytosol] + Nitrite [cytosol]
   Genes: (APECO1_RS08125 and APECO1_RS08130 and APECO1_RS06495 and APECO1_RS06490) or (APECO1_RS06490 and APECO1_RS06495 and APECO1_RS06500 and APECO1_RS06505)
   Rhea 29141, 29142; MetaNetX MNXR101988

37. L-Lactate dehydrogenase (menaquinone), EC 1.1.2.3
   L-Lactate + Menaquinone 8 => Menaquinol 8 + Pyruvate  (cytosol)
   Genes: lldD [APECO1_RS20635] or (APECO1_RS01615 and ykgF and APECO1_RS01625)
   MetaNetX MNXR101275

38. Quinol monooxygenase (menaquinol 8)
   Menaquinol 8 + 2 O2 => 2 H+ + Menaquinone 8 + 2 Superoxide anion  (cytosol)
   Genes: ygiN
   Rhea 29186, 29184; MetaNetX MNXR103393

39. NADH dehydrogenase (menaquinone-8 & 0 protons)
   H+ + Menaquinone 8 + NADH => Menaquinol 8 + NAD+  (cytosol)
   Genes: APECO1_RS05595
   Rhea 29243, 29246; MetaNetX MNXR101863

40. Trimethylamine N-oxide reductase (menaquinol 8)
   H+ + Menaquinol 8 + Trimethylamine N-oxide => H2O + Menaquinone 8 + Trimethylamine  (cytosol)
   Genes: APECO1_RS08525 and APECO1_RS08530 and APECO1_RS08535 and APECO1_673
   Rhea 29281, 29282; MetaNetX MNXR104878

41. NADPH Quinone Reductase (Menaquinone-8)
   H+ + Menaquinone 8 + NADPH => Menaquinol 8 + NADP+  (cytosol)
   Genes: APECO1_RS17600
   Rhea 29116, 29115; MetaNetX MNXR101892

42. Trimethylamine N-oxide reductase (menaquinol 8) (periplasm)
   H+ [periplasm] + Menaquinol 8 [cytosol] + Trimethylamine N-oxide [periplasm] => H2O [periplasm] + Menaquinone 8 [cytosol] + Trimethylamine [periplasm]
   Genes: (APECO1_RS05040 and APECO1_RS05045) or (APECO1_RS10025 and APECO1_RS10030)
   MetaNetX MNXR104879

43. NADH dehydrogenase (menaquinone-8 & 3 protons) (periplasm), EC 1.6.5.3
   4 H+ [cytosol] + Menaquinone 8 [cytosol] + NADH [cytosol] => 3 H+ [periplasm] + Menaquinol 8 [cytosol] + NAD+ [cytosol]
   Genes: APECO1_RS12660 and APECO1_RS12665 and APECO1_RS12670 and APECO1_RS12675 and APECO1_RS12680 and APECO1_RS12685 and APECO1_RS12690 and APECO1_RS12695 and APECO1_RS12700 and APECO1_RS12705 and APECO1_RS12710 and APECO1_RS12715 and APECO1_RS12720
   MetaNetX MNXR101865

44. Dimethyl sulfoxide reductase (Demethylmenaquinol 8) (periplasm)
   2-Demethylmenaquinol 8 [cytosol] + Dimethyl sulfoxide [periplasm] => 2-Demethylmenaquinone 8 [cytosol] + Dimethyl sulfide [periplasm] + H2O [periplasm]
   Genes: APECO1_RS10025 and APECO1_RS10030
   MetaNetX MNXR97532

45. Glycerol-3-phosphate dehydrogenase (demethylmenaquinone-8), EC 1.1.99.5
   2-Demethylmenaquinone 8 + Glycerol 3-phosphate => 2-Demethylmenaquinol 8 + Dihydroxyacetone phosphate  (cytosol)
   Genes: APECO1_RS12495 and APECO1_RS12500 and APECO1_RS12505
   MetaNetX MNXR99882

46. Trimethylamine N-oxide reductase (demethylmenaquinol 8) (periplasm)
   2-Demethylmenaquinol 8 [cytosol] + H+ [periplasm] + Trimethylamine N-oxide [periplasm] => 2-Demethylmenaquinone 8 [cytosol] + H2O [periplasm] + Trimethylamine [periplasm]
   Genes: (APECO1_RS05040 and APECO1_RS05045) or (APECO1_RS10025 and APECO1_RS10030)
   MetaNetX MNXR104881

47. Hydrogenase (Demethylmenaquinone-8: 2 protons) (periplasm), EC 1.18.99.1
   2-Demethylmenaquinone 8 [cytosol] + Hydrogen [cytosol] + 2 H+ [cytosol] => 2-Demethylmenaquinol 8 [cytosol] + 2 H+ [periplasm]
   Genes: (APECO1_RS04950 and APECO1_RS04955 and APECO1_RS04960) or (APECO1_RS17400 and APECO1_RS17405 and APECO1_RS17410 and APECO1_RS17415)
   MetaNetX MNXR100755

48. NADH dehydrogenase (demethylmenaquinone-8 & 0 protons)
   2-Demethylmenaquinone 8 + H+ + NADH => 2-Demethylmenaquinol 8 + NAD+  (cytosol)
   Genes: APECO1_RS05595
   Rhea 30509, 30510; MetaNetX MNXR101876

49. NADPH Quinone Reductase (2-Demethylmenaquinone-8)
   2-Demethylmenaquinone 8 + H+ + NADPH => 2-Demethylmenaquinol 8 + NADP+  (cytosol)
   Genes: APECO1_RS17600
   Rhea 30511, 30513; MetaNetX MNXR101893

50. NADH dehydrogenase (demethylmenaquinone-8 & 3 protons) (periplasm), EC 1.6.5.3
   2-Demethylmenaquinone 8 [cytosol] + 4 H+ [cytosol] + NADH [cytosol] => 2-Demethylmenaquinol 8 [cytosol] + 3 H+ [periplasm] + NAD+ [cytosol]
   Genes: APECO1_RS12660 and APECO1_RS12665 and APECO1_RS12670 and APECO1_RS12675 and APECO1_RS12680 and APECO1_RS12685 and APECO1_RS12690 and APECO1_RS12695 and APECO1_RS12700 and APECO1_RS12705 and APECO1_RS12710 and APECO1_RS12715 and APECO1_RS12720
   MetaNetX MNXR101866

Genes: atpF, atpE, APECO1_RS21330, atpC, APECO1_RS21300, APECO1_RS21305, atpA, atpH, APECO1_RS21335, APECO1_RS00215, APECO1_RS04980, APECO1_RS04985, APECO1_1582, APECO1_RS02185, APECO1_RS02190, APECO1_RS02195, APECO1_RS03525, cydB, APECO1_RS08525, APECO1_RS08530, APECO1_RS08535, APECO1_673, APECO1_RS10025, APECO1_RS10030, APECO1_RS22220, APECO1_RS22225, APECO1_RS08160, fdnH, APECO1_RS08170, APECO1_RS00220, APECO1_RS12495, APECO1_RS12500, APECO1_RS12505, APECO1_RS19585, APECO1_RS00210, APECO1_RS00680, APECO1_RS04065, APECO1_RS04950, APECO1_RS04955, APECO1_RS04960, APECO1_RS17400, APECO1_RS17405, APECO1_RS17410, APECO1_RS17415, APECO1_RS15475, APECO1_RS15480, hycE, hycD, APECO1_RS15495, APECO1_RS15500, APECO1_RS11935, lldD, APECO1_RS01615, ykgF, APECO1_RS01625, APECO1_RS05595, APECO1_RS12660, APECO1_RS12665, APECO1_RS12670, APECO1_RS12675, APECO1_RS12680, APECO1_RS12685, APECO1_RS12690, APECO1_RS12695, APECO1_RS12700, APECO1_RS12705, APECO1_RS12710, APECO1_RS12715, APECO1_RS12720, APECO1_RS17600, APECO1_RS22610, APECO1_RS08605, APECO1_RS08610, APECO1_RS19310, nirD, APECO1_RS08125, APECO1_RS08130, APECO1_RS06495, APECO1_RS06490, APECO1_RS06500, APECO1_RS06505, ygiN, APECO1_RS04240, APECO1_RS03470, APECO1_RS03475, APECO1_RS03480, APECO1_RS03485, APECO1_RS05040, APECO1_RS05045, trxA, APECO1_RS04360, APECO1_RS14600, APECO1_RS13925